# oxaloacetate decarboxylase
KEGG ortholog K01003
Symbol: bcpA
EC: 4.1.1.112

Reactions catalysed
Oxaloacetate <=> Pyruvate + CO2 (R00217)

Pathways
Pyruvate metabolism (map00620)
Metabolic pathways (map01100)

Functional classification
Enzymes > 4. Lyases > 4.1  Carbon-carbon lyases > 4.1.1  Carboxy-lyases > 4.1.1.112  oxaloacetate decarboxylase

Genes in model organisms
Pseudomonas aeruginosa PAO1: PA4872

Cross-references
COG: COG2513
GO: 0008948

References
Narayanan BC et al. Structure and function of PA4872 from Pseudomonas aeruginosa, a novel class of oxaloacetate decarboxylase from the PEP mutase/isocitrate lyase superfamily. Biochemistry 47:167-82 (2008) doi:10.1021/bi701954p
